TTC3
Type: protein
Organism: Homo sapiens
Identifier: P53804
Protein name: E3 ubiquitin-protein ligase TTC3

Targets:
- TTC3 destabilizes AKT (protein family) by ubiquitination. PMID 20059950
- TTC3 destabilizes AKT1 by ubiquitination. PMID 20059950
- TTC3 down-regulates the quantity of SMURF2 by ubiquitination. PMID 33718111